Molsidomine
Homo sapiens, Comparative Toxicogenomics Database, MeSH D008981

Molsidomine results in increased expression of mRNA:
- FXN (PMID 23418481)

Interactions in context:
- Molsidomine inhibits the reaction [SLC22A1 protein results in increased uptake of 1-Methyl-4-phenylpyridinium] (PMID 21641380)
- Molsidomine inhibits the reaction [SLC22A3 protein results in increased uptake of 1-Methyl-4-phenylpyridinium] (PMID 21641380)
